TORC1 pathway in humans and yeast, derived from Refs3,19
Non-dikarya fungi share the TORC1 pathway with animals, not with Saccharomyces cerevisiae. Drishtee Barua, et al. Sci Rep. 2025;15(NA). PMC11836306, F1

Schematic representation of the TORC1 pathway in humans and yeast, derived from Refs3,19. Proteins that share homology at the same position are depicted with the same color. The protein nomenclature follows Table 1

Candidate Homo sapiens genes, from OCR of the figure and alias matching: FLCN, FNIP1, MIOS, SEC13, WDR59, WDR24, DEPDC5, NPR3, NPR2, TSC1, RHEB, TSC2, MLST8, DEPTOR, CASTOR1, CASTOR2, KICS2, KPTN, ITFG2, SZT2
